A KEGG ortholog group

Functional classification:
  KEGG Orthology (KO) > Brite Hierarchies > Protein families: genetic information processing > DNA repair and recombination proteins
  Enzymes > 3. Hydrolases > 3.1  Acting on ester bonds > 3.1.11  Exodeoxyribonucleases producing 5'-phosphomonoesters > 3.1.11.1  exodeoxyribonuclease I
  DNA repair and recombination proteins > Eukaryotic type > DSBR (double strand breaks repair) > HR (homologous recombination) > Other HR factors

The ortholog described above: exonuclease 3'-5' domain-containing protein 2
KEGG ortholog K20777
Symbol: EXD2
EC: 3.1.11.1

Genes in model organisms:
  Homo sapiens (human): EXD2
  Mus musculus (house mouse): Exd2
  Drosophila melanogaster (fruit fly): Exd2
  Rattus norvegicus (rat): Exd2
  Danio rerio (zebrafish): exd2

Cross-references:
  GO: 0008852 0008310

References:
  Broderick R et al. EXD2 promotes homologous recombination by facilitating DNA end resection. Nat Cell Biol 18:271-80 (2016) PMID:26807646
